Candidate Homo sapiens genes, from OCR of the figure and alias matching: NOS3, EDN1, SIRT1, TP53

Caption: A proposed mechanism for oxidative stress-induced senescence during aging and the effects of melatonin treatment. Melatonin increases SIRT1, which reduces inflammatory and apoptotic signaling related to p53 and media vasoconstriction due to endothelium-dependent vasomotor tone by eNOS deacetylation and increasing NO bioavailability; so melatonin leads to the downregulation of oxidative stress, inhibition of endothelial damage, and reduction of the apoptotic pathway
Paper: Aging and vascular dysfunction: beneficial melatonin effects. Luigi Fabrizio Rodella, et al. Age (Dordr). 2013 Feb;35(1):103-115. PMC3543744, F6
Pathway figure: A proposed mechanism for oxidative stress-induced senescence during aging and the effects of melatonin treatment
